MNXR120290: reaction in the MetaNetX namespace

Reaction: 3 diphosphate (MNXM11) + an apicidin-[acp] (MNXM148025) + 4 H(+) (MNXM1) + 3 AMP (MNXM728294) = 9-N-methoxy-tryptophan (MNXM147393) + a D-pipecolyl-[acp] (MNXM147416) + L-2-amino-8-oxodecanoate (MNXM148306) + 3 ATP (MNXM3) + L-isoleucine (MNXM728337)
Mass and charge balanced.
EC numbers: 6.3.2

The same reaction in each source database:
- MetaCyc RXN-16683: a D-pipecolyl-[acp] + 9-N-methoxy-tryptophan + L-2-amino-8-oxodecanoate + L-isoleucine + 3 ATP => an apicidin-[acp] + 3 AMP + 3 diphosphate + 4 H+
- ModelSEED rxn42250: 3 ATP + L-Isoleucine + 9-N-methoxy-tryptophan + L-2-amino-8-oxodecanoate + CPD-17983 = 3 PPi + 3 AMP + 6 H+ + CPD-17982
